Annexin A7 (gene ANXA7, UniProt P20073, HMDBP07455, locus 10q22.2); also called Annexin VII, Annexin-7, Synexin

Organism: Homo sapiens
General function: Involved in calcium ion binding
Specific function: Calcium/phospholipid-binding protein which promotes membrane fusion and is involved in exocytosis
Domains: Annexin (PF00191)

Associated metabolites
Calcium

Gene Ontology
Function: ion binding; cation binding; metal ion binding; binding; calcium ion binding; lipid binding; phospholipid binding; calcium-dependent phospholipid binding

References
PMID 15489334, PMID 19608861, PMID 15164054, PMID 18256029, PMID 2542947, PMID 7515686, PMID 1825209